PTPRJ
Type: protein
Organism: Homo sapiens
Identifier: Q12913
Protein name: Receptor-type tyrosine-protein phosphatase eta

Curated causal relations that act on it:
CSNK2A1 (Casein kinase II subunit alpha) up-regulates the activity of PTPRJ by phosphorylation at Thr1318 (YQNTTAMtIYENLAP).
  Evidence (PMID 24583284; Homo sapiens, HEK-293T cell): CK2-dependent phosphorylation of DEP-1 T1318 promotes Y1320 phosphorylation and Src activation upon VEGF stimulation.

FYN (Tyrosine-protein kinase Fyn) up-regulates the activity of PTPRJ by phosphorylation at Tyr1320 (NTTAMTIyENLAPVT), Tyr1311 (DSKVDLIyQNTTAMT).
  Evidence (PMID 22898603; Homo sapiens, HEK-293 cell): We demonstrate here that DEP-1 is phosphorylated in a Src- and Fyn-dependent manner on Y1311 and Y1320, which bind the Src SH2 domain. This allows DEP-1-catalyzed dephosphorylation of Src inhibitory Y529 and favors the VEGF-induced phosphorylation of Src substrates VE-cadherin and Cortactin.

SRC (Proto-oncogene tyrosine-protein kinase Src) up-regulates the activity of PTPRJ by phosphorylation at Tyr1320 (NTTAMTIyENLAPVT), Tyr1311 (DSKVDLIyQNTTAMT).
  Evidence (PMID 22898603; Homo sapiens, HEK-293 cell): We demonstrate here that DEP-1 is phosphorylated in a Src- and Fyn-dependent manner on Y1311 and Y1320, which bind the Src SH2 domain. This allows DEP-1-catalyzed dephosphorylation of Src inhibitory Y529 and favors the VEGF-induced phosphorylation of Src substrates VE-cadherin and Cortactin.

FLT3 (Receptor-type tyrosine-protein kinase FLT3) down-regulates the activity of PTPRJ (indirect).
  Evidence (PMID 22438257; Mus musculus): Taken together, the described findings supported the notion that FLT3 ITD causes reduced DEP-1 activity compared with cells expressing WT FLT3 rather than alterations in mRNA or protein levels.

MARCHF9 (E3 ubiquitin-protein ligase MARCHF9) destabilizes PTPRJ by ubiquitination.
  Evidence (PMID 19457934; Homo sapiens, B-lymphocyte cell line): MARCH9, a member of the RING-CH family of transmembrane E3 ubiquitin ligases, down-regulates CD4, major histocompatibility complex-I (MHC), and ICAM-1 in lymphoid cells. To identify novel MARCH9 substrates, we used high throughput flow cytometry and quantitative mass spectrometry by stable isotope labeling by amino acids in cell culture (SILAC) to determine the differential expression of plasma membrane proteins in a MARCH9-expressing B cell line. This combined approach identified 13 potential new MARCH9 targets.